A compound

## Properties
- Formula: C14H15NO7
- Exact mass: 309.0849
- Mol weight: 309.2714

Name of this compound: Isotan B
KEGG compound C08494

## Cross-references
- CAS: 20307-14-6
- PubChem: 10687
- ChEBI: 181413 6063
- KNApSAcK: C00001542
- NIKKAJI: J283.554A
